EC 5.3.1.6: ribose-5-phosphate isomerase (BRENDA) (part 1 of 4)
Reaction: D-ribose 5-phosphate = D-ribulose 5-phosphate
Class: Isomerases > Intramolecular oxidoreductases > Interconverting aldoses and ketoses, and related compounds
Synonyms: Isomerase, ribose phosphate, Phosphopentoisomerase, Phosphopentose isomerase, Phosphoriboisomerase, Ribose phosphate isomerase, 5-Phosphoribose isomerase, D-Ribose 5-phosphate isomerase, Ribose-5-P isomerase, RPI, Ribosephosphate isomerase A, Ribosephosphate isomerase B, D-ribose-5-phosphate ketol-isomerase, D-xylose ketol-isomerase, RpiA, ribose-5-phosphate isomerase B, RpiB, 5-phosphate ketol-isomerase, type B ribose-5-phosphate isomerase, D-ribose-5-phosphate isomerase, D-ribose-5-phosphate isomerase B, D-ribose-5-phosphate isomerase A, CTRPI, MJ1603, type B ribose 5-phosphate isomerase, EcRpiB, type B Rpi, MtRpiB, ribose 5-phosphate isomerase A, RPI2 protein, ribose-5-phosphate isomerase, CTRpiB, SMU2142, ribose-5-phosphate isomerase type B, SMU1234, TM1080, LMJF_28_1970, Tc00.1047053509199.24, LINJ_28_2100
BRENDA pathways: degradation of pentoses; pentose phosphate pathway; photosynthesis
KEGG pathways: Biosynthesis of secondary metabolites; Carbon fixation in photosynthetic organisms; Fructose and mannose metabolism; Microbial metabolism in diverse environments; Pentose and glucuronate interconversions; Pentose phosphate pathway
MetaCyc pathways: Bifidobacterium shunt; Calvin-Benson-Bassham cycle; L-lyxose degradation; Rubisco shunt; formaldehyde assimilation II (assimilatory RuMP Cycle); formaldehyde assimilation III (dihydroxyacetone cycle); pentose phosphate pathway (non-oxidative branch) I; pentose phosphate pathway (non-oxidative branch) II

Protein:
- Echinococcus granulosus, Homo sapiens, Klebsiella aerogenes, Pediococcus pentosaceus, Rhodospirillum rubrum, Saccharomyces cerevisiae, Spinacia oleracea, Cyberlindnera jadinii, Rattus norvegicus, Bos taurus, Thiobacillus thioparus, [Bacillus] caldolyticus, Chromatium sp., Chromatium sp. D, Escherichia coli, Halothiobacillus neapolitanus, Trypanosoma brucei, Pisum sativum, Macrotyloma uniflorum, Sus scrofa, Mycobacterium tuberculosis, Synechococcus elongatus PCC 7942 = FACHB-805, Plasmodium falciparum, Acetivibrio thermocellus, Streptococcus pneumoniae, Clostridioides difficile, Clostridioides difficile ATCC BAA-1382D-5, Pseudothermotoga lettingae, Pseudothermotoga lettingae TMO, Thermotoga maritima, Acetivibrio thermocellus ATCC 27405 [Noltmann 1972, Domagk 1973, Wood 1974, Domagk 1984, Domagk 1975a, Domagk 1975b, Horitsu 1976, Middaugh 1976, Horitsu 1978, Horitsu 1979, Woodruff 1979, MacElroy 1982, Anderson 1987, Cronin 1989, Skrukrud 1991b, Malaisse 1994, Martin 1996, Sudhakar 1997, Horitsu 1988, Jung 2000, Roos 2004, Kondo 2004, Dani 2005, Graille 2005, Burgos 2004a]
- further papers [Burgos 2004b, Burgos 2005, Anderson 2006, Holmes 2006, Park 2007, Roos 2008, Park 2011, Yeom 2010a, Feng 2013, Sun 2012, Yeom 2010b, Lee 2018]
- HB8; Thermus thermophilus, Thermus thermophilus HB8 / ATCC 27634 / DSM 579 [Hamada 2003]
- RpiB; gene rpiB; Acetivibrio thermocellus [Yoon 2009, Jung 2009]
- gene rpiB; Escherichia coli [Mariano 2009]
- ox; calf; Bos taurus [Kiely 1973]
- phosphoribulokinase and phosphoriboisomerase are associated to a complex; Pisum sativum [Sainis 1986]
- physical interaction between phosphoribulokinase and phosphoriboisomerase in the presence of substrate; Cyberlindnera jadinii [Skrukrud 1991a]
- three electrophoretic forms; Spinacia oleracea [Wood 1974]
- two enzyme forms: constitutive isomerase A and inducible isomerase B; Escherichia coli [Essenberg 1975]
- two ribose 5-phosphate isomerases, RpiA and RpiB. RpiA is constitutively expressed, accounts for about 99% of the total ribose 5-phosphate isomerase activity for strains grown in nutrient broth. Escherichia coli strains defective in rpiA gene are still able to use ribose as a carbon source due to the presence of the second RPI, a ribose-inducible RpiB; Escherichia coli [Rangarajan 2002]
- Cthe_2597 (A3DIL8); Acetivibrio thermocellus, Acetivibrio thermocellus ATCC 27405 [Yeom 2011, Jung 2011, Wang 2013]
- G9JM00; Leishmania donovani [Kaur 2016]
- LINJ_28_2100 (A4I3S4); Leishmania infantum [Faria 2016]
- LMJF_28_1970 (Q4Q869); Leishmania major [Capriles 2015]
- Q4CQE2; Trypanosoma cruzi, Trypanosoma cruzi CL Brener [Stern 2011, de V. C. Sinatti 2017]
- Q4CQE2 (type B enzyme); Trypanosoma cruzi, Trypanosoma cruzi CL Brener [Stern 2007]
- RPI2 (Q9ZU38) (gene RPI2, At2g01290); Arabidopsis thaliana [Xiong 2009]
- rpiA (O50083); Pyrococcus horikoshii [Ishikawa 2002]
- rpiA (P0A7Z0); Escherichia coli [Zhang 2003]
- RPIA (P49247); Homo sapiens [Heintze 2016, Capriles 2015]
- rpiA (Q58998) (strain DSM 2661); Methanocaldococcus jannaschii [Strange 2009]
- rpiA (Q7MHL9) (gene rpiA); Vibrio vulnificus [Kim 2009]
- rpiB (P0CL19); Coccidioides immitis [Edwards 2011]
- rpiB (P9WKD7); Mycobacterium tuberculosis, Mycobacterium tuberculosis H37Rv [Roos 2005, Roos 2008]
- rpiB (P9WKD7) (gene rpiB); Mycobacterium tuberculosis, Mycobacterium tuberculosis H37Rv [Mariano 2009]
- rpiB (Q8DRS5), rpiA (Q8DTT9); Streptococcus mutans [Wang 2012]
- TM_1080 (Q9X0G9); Thermotoga maritima, Thermotoga maritima DSM 3109 [Yeom 2010b, Xu 2004]

Natural substrates and products:
- CTRPI has a narrow substrate specificity for rare sugars and reversibly converts aldose substrates containing hydroxyl groups oriented in the same direction to one of the corresponding ketoses. CTRPI prefers aldose substrates such as L-talose, D-ribose and D-allose; Acetivibrio thermocellus [Jung 2009]
- enzyme displays activity only with aldose substrates possessing hydroxyl groups oriented in the right-handed configuration (Fischer projections) at the C2 and C3 positions, such as D-ribose, D-allose, L-talose, L-lyxose, D-gulose, and L-mannose. The specific activity decreases in the order D-ribose, D-allose, L-talose, L-lyxose, D-gulose, L-mannose; Clostridioides difficile, Clostridioides difficile ATCC BAA-1382D-5 [Yeom 2010a]
- physical interaction between phosphoribulokinase and ribose-5-phosphate isomerase in the presence of substrate can facilitate direct transfer of ribulose 5-phosphate between the two enzymes; Cyberlindnera jadinii [Skrukrud 1991a]
- ribose 5-phosphate isomerase and ribulose-5-phosphate kinase produce and utilize, respectively, a form of ribulose 5-phosphate which is not the predominant form in the aqueous solution. The effect of this specificity will be channelling of ribulose 5-phosphate from the isomerase to the kinase during photosynthesis; Cyberlindnera jadinii [Anderson 1987]
- the constitutive ribosephosphate isomerase A catalyzes the formation of ribose 5-phosphate from ribulose 5-phosphate and also participates in the reverse reaction during ribose and adenosine catabolism. The normal physiological role of the inducible ribosephosphate isomerase B is still uncertain; Escherichia coli [Essenberg 1975]
- the enzyme catalyzes the interconversion of D-ribose-5-phosphate and D-ribulose-5-phosphate in the reductive and oxidative pentose phosphate pathways and thus plays an important role in the primary metabolism of both photosynthetic and non-photosynthetic organisms; Spinacia oleracea [Martin 1996]
- D-allose <=> D-psicose; Acetivibrio thermocellus [Jung 2009]
- D-ribose 5-phosphate -> D-ribulose 5-phosphate; Streptococcus mutans, Pseudothermotoga lettingae, Pseudothermotoga lettingae TMO [Wang 2012, Feng 2013]
- D-ribose 5-phosphate -> D-ribulose 5-phosphate (highest specific activity); Streptococcus pneumoniae [Park 2011]
- D-ribose 5-phosphate -> D-ribulose 5-phosphate (ribose 5-phosphate ketol-isomerase, the translation product of the RKI1 gene plays a crucial role in pyridoxine synthesis in yeast); Saccharomyces cerevisiae [Kondo 2004]
- D-ribose 5-phosphate <=> D-ribulose 5-phosphate; Pyrococcus horikoshii, Methanocaldococcus jannaschii, Escherichia coli, Mycobacterium tuberculosis, Mycobacterium tuberculosis H37Rv, Vibrio vulnificus, Coccidioides immitis, Acetivibrio thermocellus, Thermotoga maritima [Ishikawa 2002, Strange 2009, Mariano 2009, Kim 2009, Edwards 2011, Wang 2013, Sun 2012]
- D-ribose 5-phosphate <=> D-ribulose 5-phosphate (enzyme is involved in the first step of the non-oxidative branch of the pentose phosphate pathway. Two ribose 5-phosphate isomerase, RpiA and RpiB. RpiA is constitutively expressed, accounts for about 99% of the total ribose 5-phosphate isomerase activity for strains grown in nutrient broth. Escherichia coli strains defective in rpiA gene are still able to use ribose as a carbon source due to the presence of the second RPI, a ribose-inducible RpiB); Escherichia coli [Rangarajan 2002]
- D-ribose 5-phosphate <=> D-ribulose 5-phosphate (key enzyme in the oxidative and reductive pentose-phosphate pathway for the conversion of ribose-5-phosphate to ribulose-5-phosphatre and vice versa); Thermus thermophilus, Thermus thermophilus HB8 / ATCC 27634 / DSM 579 [Hamada 2003]
- D-ribose 5-phosphate <=> D-ribulose 5-phosphate (preferred substrate); Acetivibrio thermocellus [Yoon 2009, Jung 2009]
- D-ribose 5-phosphate <=> D-ribulose 5-phosphate (the enzyme plays essential roles in carbohydrate anabolism and catabolism); Escherichia coli [Zhang 2003]
- D-ribose <=> D-ribulose; Acetivibrio thermocellus [Jung 2009]
- D-ribose-5-phosphate -> D-ribulose-5-phosphate (the cytosolic ribose-5-phosphate isomerase catalyzes the reversible interconversion of ribulose-5-phosphate and ribose-5-phosphate in the non-oxidative phase of the oxidative pentose phosphate pathway); Arabidopsis thaliana [Xiong 2009]
- D-talose <=> D-tagatose; Acetivibrio thermocellus [Jung 2009]
- L-allose <=> L-psicose; Acetivibrio thermocellus [Jung 2009]
- L-ribose <=> L-ribulose; Acetivibrio thermocellus [Jung 2009]
- L-talose <=> L-tagatose (preferred substrate); Acetivibrio thermocellus [Jung 2009]

Substrates and products:
- RpiB also displays activity with L-talose, D-ribose, D-allose, L-allose, L-ribose, and D-talose in decreasing order. The enzyme shows specificity for aldose substrates possessing hydroxyl groups oriented in the same direction at the C2, C3, and C4 positions. The substrate specificity through substrate interactions with residues Tyr42, His98, and His9, which interact with the hydroxyl groups of C2, C3, and C4, respectively, oriented in the same direction, homology molecular modeling, overview; Acetivibrio thermocellus [Yoon 2009]
- enzyme exhibits activity with D-form of various aldose substrates in the order of D-ribose > D-talose > D-allose > D-arabinose; Leishmania donovani [Kaur 2016]
- enzyme substrate synthesis, overview; Escherichia coli, Mycobacterium tuberculosis, Mycobacterium tuberculosis H37Rv [Mariano 2009]
- no activity is observed with D-mannose-6-phosphate; Streptococcus pneumoniae [Park 2011]
- no activity with D-allose 6-phosphate; Mycobacterium tuberculosis, Mycobacterium tuberculosis H37Rv [Roos 2008]
- no substrate: D-xylose, L-rhamnose, D-altrose, D-galactose; Acetivibrio thermocellus [Park 2007]
- the enzyme cannot isomerizes D-allose 6-phosphate; Trypanosoma cruzi, Trypanosoma cruzi CL Brener [Stern 2011]
- the enzyme displays activity only with aldose substrates having hydroxyl groups configured in the same direction at the C2, C3, and C4 positions; Thermotoga maritima, Thermotoga maritima DSM 3109 [Yeom 2010b]
- the enzyme displays activity only with aldose substrates possessing hydroxyl groups oriented in the right-handed configuration (Fischer projections) at the C2 and C3 positions, such as D-ribose, D-allose, L-talose, L-lyxose, D-gulose, and L-mannose; Clostridioides difficile, Clostridioides difficile ATCC BAA-1382D-5 [Yeom 2010b]
- D-allose -> D-psicose; Acetivibrio thermocellus, Acetivibrio thermocellus ATCC 27405, Leishmania donovani [Jung 2011, Kaur 2016]
- D-allose -> D-psicose (the specific activity follows the order D-ribose, D-allose, L-talose, L-lyxose, D-gulose, L-mannose); Clostridioides difficile, Clostridioides difficile ATCC BAA-1382D-5 [Yeom 2010b]
- D-allose -> D-psicose (the specific activity follows the order L-talose, D-ribose, D-allose, L-allose, L-lyxose, L-ribose, D-tallose); Thermotoga maritima, Thermotoga maritima DSM 3109 [Yeom 2010b]
- D-allose 6-phosphate <=> D-allulose 6-phosphate; Escherichia coli, Mycobacterium tuberculosis, Mycobacterium tuberculosis H37Rv [Mariano 2009]
- D-allose <=> D-psicose; Acetivibrio thermocellus, Streptococcus pneumoniae, Clostridioides difficile, Clostridioides difficile ATCC BAA-1382D-5 [Yoon 2009, Park 2011, Yeom 2010a]
- D-allose <=> D-psicose (substrates D-allose and D-psicose are preferred over ribose 5-phosphate); Acetivibrio thermocellus [Park 2007]
- D-Arabinose -> ?; Leishmania donovani [Kaur 2016]
- D-Glucose 6-phosphate -> ?; Streptococcus pneumoniae [Park 2011]
- D-gulose -> D-sorbose (the specific activity follows the order D-ribose, D-allose, L-talose, L-lyxose, D-gulose, L-mannose); Clostridioides difficile [Yeom 2010b]
- D-gulose <=> D-sorbose; Streptococcus pneumoniae, Clostridioides difficile [Park 2011, Yeom 2010a]
- D-psicose -> D-allose (the enzyme convertes D-psicose to D-allose maximally at 75°C and pH 8.0 with a 32% conversion yield); Pseudothermotoga lettingae, Pseudothermotoga lettingae TMO [Feng 2013]
- D-psicose <=> D-allose; Streptococcus pneumoniae, Clostridioides difficile [Park 2011, Yeom 2010a]
- D-psicose <=> D-allose (substrates D-allose and D-psicose are preferred over ribose 5-phosphate); Acetivibrio thermocellus [Park 2007]
- D-psicose <=> D-allose (the conversion yield of D-psicose to D-allose is 32% for the R132E mutant enzyme and 25% for the wild type enzyme after 80 min); Acetivibrio thermocellus, Acetivibrio thermocellus ATCC 27405 [Yeom 2011]
- D-ribose -> D-ribulose; Acetivibrio thermocellus, Acetivibrio thermocellus ATCC 27405, Leishmania donovani [Jung 2011, Kaur 2016]
- D-ribose -> D-ribulose (the specific activity follows the order D-ribose, D-allose, L-talose, L-lyxose, D-gulose, L-mannose); Clostridioides difficile, Clostridioides difficile ATCC BAA-1382D-5 [Yeom 2010b]
- D-ribose -> D-ribulose (the specific activity follows the order L-talose, D-ribose, D-allose, L-allose, L-lyxose, L-ribose, D-tallose); Thermotoga maritima, Thermotoga maritima DSM 3109 [Yeom 2010b]
- D-ribose 5-diphosphate -> D-ribulose 5-diphosphate; Escherichia coli [Zhang 2003]
- D-ribose 5-diphosphate <=> D-ribulose 5-diphosphate; Trypanosoma cruzi, Trypanosoma cruzi CL Brener [Stern 2007]
- D-ribose 5-diphosphate <=> D-ribulose 5-diphosphate (substrates D-allose and D-psicose are preferred over ribose 5-phosphate); Acetivibrio thermocellus [Park 2007]
- D-ribose 5-phosphate -> D-ribulose 5-phosphate; Homo sapiens, Saccharomyces cerevisiae, Spinacia oleracea, Klebsiella aerogenes, Pediococcus pentosaceus, Rhodospirillum rubrum, Echinococcus granulosus, Bos taurus, Cyberlindnera jadinii, Rattus norvegicus, Escherichia coli, Thiobacillus thioparus, [Bacillus] caldolyticus, Chromatium sp., Halothiobacillus neapolitanus, Chromatium sp. D, Pisum sativum, Trypanosoma brucei, Macrotyloma uniflorum, Sus scrofa, Mycobacterium tuberculosis, Mycobacterium tuberculosis H37Rv, Acetivibrio thermocellus, Acetivibrio thermocellus ATCC 27405, Clostridioides difficile, Clostridioides difficile ATCC BAA-1382D-5, Thermotoga maritima, Thermotoga maritima DSM 3109, Leishmania donovani [Noltmann 1972, Kiely 1973, Domagk 1973, Wood 1974, Domagk 1984, Essenberg 1975, Domagk 1975a, Domagk 1975b, Horitsu 1976, Middaugh 1976, Horitsu 1978, Horitsu 1979, Woodruff 1979, MacElroy 1982, Sainis 1986, Skrukrud 1991a, Anderson 1987, Cronin 1989, Skrukrud 1991b, Martin 1996, Sudhakar 1997, Horitsu 1988, Jung 2000, Roos 2004, Roos 2005]
- D-ribose 5-phosphate -> D-ribulose 5-phosphate; further papers [Roos 2008, Jung 2011, Yeom 2010a, Yeom 2010b, Kaur 2016, Xu 2004]
- D-ribose 5-phosphate -> D-ribulose 5-phosphate (diastereotopic specificity); Saccharomyces cerevisiae [Malaisse 1994]
- D-ribose 5-phosphate <=> D-ribulose 5-phosphate; Escherichia coli, Acetivibrio thermocellus [Zhang 2003, Yoon 2009]
- D-ribose 5-phosphate <=> D-ribulose 5-phosphate (binding mode of substrate, overview); Vibrio vulnificus [Kim 2009]
- D-ribose 5-phosphate <=> D-ribulose 5-phosphate (direct or indirect catalytic role for the residues E107, D85 and K98); Pyrococcus horikoshii [Ishikawa 2002]
- D-ribose 5-phosphate <=> D-ribulose 5-phosphate (preferred substrate; product: 38% conversion to D-ribose 5-phosphate yield after approximately 90 min at 50°C); Acetivibrio thermocellus [Yoon 2009]
- D-ribose 5-phosphate <=> D-ribulose 5-phosphate (the open configuration of ribose 5-phosphate is required for isomerization and is reversibly converted to ribulose 5-phosphate); Methanocaldococcus jannaschii [Strange 2009]
- D-ribose 5-triphosphate -> D-ribulose 5-triphosphate; Escherichia coli [Zhang 2003]
- D-ribose <=> D-ribulose; Streptococcus pneumoniae, Clostridioides difficile, Clostridioides difficile ATCC BAA-1382D-5 [Park 2011, Yeom 2010a]
- D-ribose <=> D-ribulose (39% conversion yield after approximately 90 min); Acetivibrio thermocellus [Yoon 2009]
- D-ribose <=> D-ribulose (product: 38% conversion to D-ribose 5-phosphate yield after approximately 90 min); Acetivibrio thermocellus [Yoon 2009]
- D-ribose-5-phosphate -> D-ribulose-5-phosphate; Arabidopsis thaliana [Xiong 2009]
- D-ribulose 5-diphosphate <=> D-ribose 5-diphosphate; Trypanosoma cruzi, Trypanosoma cruzi CL Brener [Stern 2007]
- D-ribulose 5-phosphate -> D-ribose 5-phosphate; Trypanosoma cruzi, Trypanosoma cruzi CL Brener [Stern 2011]
- D-ribulose 5-phosphate <=> D-ribose 5-phosphate; Acetivibrio thermocellus, Acetivibrio thermocellus ATCC 27405 [Yeom 2011]
- D-ribulose <=> D-ribose; Streptococcus pneumoniae, Clostridioides difficile [Park 2011, Yeom 2010a]
- D-sorbose <=> D-gulose; Clostridioides difficile [Yeom 2010a]
- D-sorbose <=> D-gulose (lowest activity with L-sorbose); Streptococcus pneumoniae [Park 2011]
- D-talose -> D-tagatose; Acetivibrio thermocellus, Acetivibrio thermocellus ATCC 27405, Leishmania donovani [Jung 2011, Kaur 2016]
- D-talose -> D-tagatose (the specific activity follows the order L-talose, D-ribose, D-allose, L-allose, L-lyxose, L-ribose, D-tallose); Thermotoga maritima [Yeom 2010b]
- D-talose <=> D-tagatose; Acetivibrio thermocellus [Yoon 2009]
- L-allose -> L-psicose (the specific activity follows the order L-talose, D-ribose, D-allose, L-allose, L-lyxose, L-ribose, D-tallose); Thermotoga maritima [Yeom 2010b]
- L-allose <=> L-psicose; Acetivibrio thermocellus [Yoon 2009]
- L-fructose <=> L-mannose; Streptococcus pneumoniae, Clostridioides difficile [Park 2011, Yeom 2010a]
- L-lyxose -> L-xylulose (the specific activity follows the order D-ribose, D-allose, L-talose, L-lyxose, D-gulose, L-mannose); Clostridioides difficile, Clostridioides difficile ATCC BAA-1382D-5 [Yeom 2010b]
- L-lyxose -> L-xylulose (the specific activity follows the order L-talose, D-ribose, D-allose, L-allose, L-lyxose, L-ribose, D-tallose); Thermotoga maritima, Thermotoga maritima DSM 3109 [Yeom 2010b]
- L-lyxose <=> L-xylulose; Clostridioides difficile, Clostridioides difficile ATCC BAA-1382D-5 [Yeom 2010a]
- L-lyxose <=> L-xylulose (particularly high activity with L-lyxose); Streptococcus pneumoniae [Park 2011]
- L-Mannose -> L-Fructose (the specific activity follows the order D-ribose, D-allose, L-talose, L-lyxose, D-gulose, L-mannose); Clostridioides difficile, Clostridioides difficile ATCC BAA-1382D-5 [Yeom 2010b]
- L-Mannose <=> L-Fructose; Streptococcus pneumoniae [Park 2011]
- L-ribose -> L-ribulose (the specific activity follows the order L-talose, D-ribose, D-allose, L-allose, L-lyxose, L-ribose, D-tallose); Thermotoga maritima [Yeom 2010b]
- L-ribose <=> L-ribulose; Acetivibrio thermocellus [Yoon 2009]
- L-tagatose <=> L-talose; Clostridioides difficile [Yeom 2010a]
- L-tagatose <=> L-talose (particularly high activity with L-tagatose); Streptococcus pneumoniae [Park 2011]
- L-talose -> L-tagatose (the specific activity follows the order D-ribose, D-allose, L-talose, L-lyxose, D-gulose, L-mannose); Clostridioides difficile [Yeom 2010b]
- L-talose -> L-tagatose (the specific activity follows the order L-talose, D-ribose, D-allose, L-allose, L-lyxose, L-ribose, D-tallose); Thermotoga maritima [Yeom 2010b]
- L-talose <=> L-tagatose; Clostridioides difficile [Yeom 2010a]
- L-talose <=> L-tagatose (89% conversion yield after approximately 90 min); Acetivibrio thermocellus [Yoon 2009]
- L-talose <=> L-tagatose (particularly high activity with L-talose); Streptococcus pneumoniae [Park 2011]
- L-talose <=> L-tagatose (the enzyme prefers the forward reaction, high activity, 89% conversion to L-tagatose yield after approximately 90 min at 50°C); Acetivibrio thermocellus [Yoon 2009]
- L-xylulose <=> L-lyxose; Clostridioides difficile [Yeom 2010a]
- L-xylulose <=> L-lyxose (particularly high activity with L-lyxose); Streptococcus pneumoniae [Park 2011]

References:
[Noltmann 1972] Noltmann, E.A. Aldose-ketose isomerases (1972), The Enzymes, 3rd Ed. (Boyer, P. D. , ed. ), 6, 271-354.
[Kiely 1973] Kiely, M.E.; Stuart, A.L.; Wood, T. Partial purification and kinetic properties of ribose-5-phosphate ketol-isomerase and ribulose-5-phosphate 3-epimerase from various sources (1973), Biochim. Biophys. Acta, 293, 534-541.
[Domagk 1973] Domagk, G.F.; Doering, K.M.; Chilla, R. Purification and properties of ribose-phosphate isomerase from Candida utilis (1973), Eur. J. Biochem., 38, 259-264.
[Wood 1974] Wood, T. The detection and occurence of multiple forms of D-ribose 5-phosphate ketol isomerase (1974), Arch. Biochem. Biophys., 160, 40-46.
[Domagk 1984] Domagk, G.F.; Alexander, W.R.; Doering, K.M. Purification and properties of ribosephosphate isomerase from skeletal muscle (1984), Hoppe-Seyler's Z. Physiol. Chem., 355, 781-786.
[Essenberg 1975] Essenberg, M.K.; Cooper, R.A. Two ribose-5-phosphate isomerases from Escherichia coli K12: partial characterization of the enzymes and consideration of their possible physiological roles (1975), Eur. J. Biochem., 55, 323-332.
[Domagk 1975a] Domagk, G.F.; Alexander, W.R. D-Ribose-5-phosphate isomerase from skeletal muscle (1975), Methods Enzymol., 41A, 424-426.
[Domagk 1975b] Domagk, G.F.; Doering, K.M. D-Ribose-5-phosphate isomerase from Candida utilis (1975), Methods Enzymol., 41B, 427-429.
[Horitsu 1976] Horitsu, H.; Sasaki, I.; Kikuchi, T.; Suzuki, H.; Sumida, M.; Tomoyeda, M. Purification, properties and structure of ribose 5-phosphate ketol isomerase from Candida utilis (1976), Agric. Biol. Chem., 40, 257-264.
[Middaugh 1976] Middaugh, C.R.; MacElroy, R.D. The effect of temperature on ribose-5-phosphate isomerase from mesophile Thiobacillus thioparus, and a thermophile, Bacillus caldolyticus (1976), J. Biochem., 79, 1331-1344.
[Horitsu 1978] Horitsu, H.; Sumida, M.; Banno, Y.; Tomoyeda, M. Three forms of Candida utilis ribose 5-phosphate ketol isomerase (1978), Agric. Biol. Chem., 42, 2195-2201.
[Horitsu 1979] Horitsu, H.; Banno, Y.; Kimura, S.; Shimizu, H.; Tomoyeda, M. Chromatographic purification of ribose 5-phosphate ketol isomerase from Candida utilis on p-mercuribenzoate-6-aminohexyl-Sepharose 4B adsorbent (1979), Agric. Biol. Chem., 43, 663-664.
[Woodruff 1979] Woodruff, W.W.; Wolfenden, R. Inhibition of ribose-5-phosphate isomerase by 4-phosphoerythronate (1979), J. Biol. Chem., 254, 5866-5867.
[MacElroy 1982] MacElroy, R.D.; Middaugh, C.R. Bacterial ribosephosphate isomerase (1982), Methods Enzymol., 89, 571-579.
[Sainis 1986] Sainis, J.K.; Harris, G.C. The association of ribulose-1,5-bisphosphate carboxylase with phosphoriboisomerase and phosphoribulokinase (1986), Biochem. Biophys. Res. Commun., 139, 947-954.
[Skrukrud 1991a] Skrukrud, C.L.; Anderson, L.E. Chloroplast phosphoribulokinase associates with yeast phosphoriboisomerase in the presence of substrate (1991), FEBS Lett., 280, 259-261.
[Anderson 1987] Anderson, L.E. Ribose-5-phosphate isomerase and ribulose-5-phosphate kinase show apparent specificity for a specific ribulose 5-phosphate species (1987), FEBS Lett., 212, 45-48.
[Cronin 1989] Cronin, C.N.; Nolan, D.P.; Voorheis, H.P. The enzymes of the classical pentose phosphate pathway display differential activities in procyclic and bloodstream forms of Trypanosoma brucei (1989), FEBS Lett., 244, 26-30.
[Skrukrud 1991b] Skrukrud, C.L.; Gordon, I.M.; Dorwin, S.; Yuan, X.H.; Johansson, G.; Anderson, L.E. Purification and characterization of pea chloroplastic phosphoriboseisomerase (1991), Plant Physiol., 97, 730-735.
[Malaisse 1994] Malaisse, W.J.; Zไhner, D.; Malaisse-Lagae, F.; Verbruggen, I.; Kayser, F.; Biesemans, M.; Willem, R. Diastereotopic specificity of phosphoriboisomerase (1994), Med. Sci. Res., 22, 247-249.
[Martin 1996] Martin, W.; Henze, K.; Kellermann, J.; Flechner, A.; Scharrenberger, C. Microsequencing and cDNA cloning of the Calvin cycle/OPPP enzyme ribose-5-phosphate isomerase (EC 5.3.1.6) from spinach chloroplasts (1996), Plant Mol. Biol., 30, 795-805.
[Sudhakar 1997] Sudhakar, C.; Ramanjulu, S.; Srenivasuklu Reddy, P.; Veeranjaneyulu, K. Response of some Calvin cycle enzymes subjected to salinity shock in vitro (1997), Indian J. Exp. Biol., 35, 665-667.
[Horitsu 1988] Horitsu, K. Die Isolierung und der Bestandteil des seltenen sauren Proteins im säugetierischen Organ. Teil 3. Die Verfeinerung und die einigen chemischen Eigenschaften der Ribose-5-phosphate-isomerase aus der Schweinemilz (1988), Bull. Tokyo Kasei University, 28, 51-56.
[Jung 2000] Jung, C.H.; Hartman, F.C.; Lu, T.Y.S.; Larimer, F.W. D-Ribose-5-phosphate isomerase from spinach: heterologous overexpression, purification, characterization, and site-directed mutagenesis of the recombinant enzyme (2000), Arch. Biochem. Biophys., 373, 409-417.
[Hamada 2003] Hamada, K.; Ago, H.; Sugahara, M.; Nodake, Y.; Kuramitsu, S.; Miyano, M. Oxyanion hole-stabilized stereospecific isomerization in ribose-5-phosphate isomerase (Rpi) (2003), J. Biol. Chem., 278, 49183-49190.
[Roos 2004] Roos, A.K.; Andersson, C.E.; Bergfors, T.; Jacobsson, M.; Karlen, A.; Unge, T.; Jones, T.A.; Mowbray, S.L. Mycobacterium tuberculosis ribose-5-phosphate isomerase has a known fold, but a novel active site (2004), J. Mol. Biol., 335, 799-809.
[Rangarajan 2002] Rangarajan, E.S.; Sivaraman, J.; Matte, A.; Cygler, M. Crystal structure of D-ribose-5-phosphate isomerase (RpiA) from Escherichia coli (2002), Proteins, 48, 737-740.
[Ishikawa 2002] Ishikawa, K.; Matsui, I.; Payan, F.; Cambillau, C.; Ishida, H.; Kawarabayasi, Y.; Kikuchi, H.; Roussel, A. A hyperthermostable D-ribose-5-phosphate isomerase from Pyrococcus horikoshii characterization and three-dimensional structure (2002), Structure, 10, 877-886.
[Zhang 2003] Zhang, R.; Andersson, C.E.; Savchenko, A.; Skarina, T.; Evdokimova, E.; Beasley, S.; Arrowsmith, C.H.; Edwards, A.M.; Joachimiak, A.; Mowbray, S.L. Structure of Escherichia coli ribose-5-phosphate isomerase: a ubiquitous enzyme of the pentose phosphate pathway and the Calvin cycle (2003), Structure, 11, 31-42.
[Kondo 2004] Kondo, H.; Nakamura, Y.; Dong, Y.X.; Nikawa, J.; Sueda, S. Pyridoxine biosynthesis in yeast: participation of ribose 5-phosphate ketol-isomerase (2004), Biochem. J., 379, 65-70.
[Dani 2005] Dani, D.N.; Sainis, J.K. Isolation and characterization of a thylakoid membrane module showing partial light and dark reactions (2005), Biochim. Biophys. Acta, 1669, 43-52.
[Graille 2005] Graille, M.; Meyer, P.; Leulliot, N.; Sorel, I.; Janin, J.; Van Tilbeurgh, H.; Quevillon-Cheruel, S. Crystal structure of the S. cerevisiae D-ribose-5-phosphate isomerase: comparison with the archaeal and bacterial enzymes (2005), Biochimie, 87, 763-769.
[Roos 2005] Roos, A.K.; Burgos, E.; Ericsson, D.J.; Salmon, L.; Mowbray, S.L. Competitive inhibitors of Mycobacterium tuberculosis ribose-5-phosphate isomerase B reveal new information about the reaction mechanism (2005), J. Biol. Chem., 280, 6416-6422.
[Burgos 2004a] Burgos, E.; Salmon, L. Synthesis and kinetic evaluation of 4-deoxy-4-phosphonomethyl-D-erythronate, the first hydrolytically stable and potent competitive inhibitor of ribose-5-phosphate isomerase (2004), Tetrahedron Lett., 45, 3465-3469.
[Burgos 2004b] Burgos, E.; Salmon, L. Synthesis and evaluation of new 4-phospho-D-erythronic acid derivatives as competitive inhibitors of spinach ribose-5-phosphate isomerase (2004), Tetrahedron Lett., 45, 753-756.
[Burgos 2005] Burgos, E.; Roos, A.K.; Mowbray, S.L.; Salmon, L. Synthesis of 5-deoxy-5-phospho-D-ribonohydroxamic acid: a new competitive and selective inhibitor of type B ribose-5-phosphate isomerase from Mycobacterium tuberculosis (2005), Tetrahedron Lett., 46, 3691-3694.
[Anderson 2006] Anderson, L.E.; Chrostowski, J.; Carol, A.A. Enzyme co-localization with transketolase, xylulose-5-P 3-epimerase and phosphoriboisomerase in pea leaf chloroplasts (2006), Plant Sci., 171, 686-698.
[Holmes 2006] Holmes, M.A.; Buckner, F.S.; Van Voorhis, W.C.; Verlinde, C.L.; Mehlin, C.; Boni, E.; DeTitta, G.; Luft, J.; Lauricella, A.; Anderson, L.; Kalyuzhniy, O.; Zucker, F.; Schoenfeld, L.W.; Earnest, T.N.; Hol, W.G.; Merritt, E.A. Structure of ribose 5-phosphate isomerase from Plasmodium falciparum (2006), Acta Crystallogr. Sect. F, F62, 427-431.
[Stern 2007] Stern, A.L.; Burgos, E.; Salmon, L.; Cazzulo, J.J. Ribose 5-phosphate isomerase type B from Trypanosoma cruzi: kinetic properties and site-directed mutagenesis reveal information about the reaction mechanism (2007), Biochem. J., 401, 279-285.
[Park 2007] Park, C.S.; Yeom, S.J.; Kim, H.J.; Lee, S.H.; Lee, J.K.; Kim, S.W.; Oh, D.K. Characterization of ribose-5-phosphate isomerase of Clostridium thermocellum producing D-allose from D-psicose (2007), Biotechnol. Lett., 29, 1387-1391.
[Yoon 2009] Yoon, R.Y.; Yeom, S.J.; Kim, H.J.; Oh, D.K. Novel substrates of a ribose-5-phosphate isomerase from Clostridium thermocellum (2009), J. Biotechnol., 139, 26-32.
[Roos 2008] Roos, A.K.; Mariano, S.; Kowalinski, E.; Salmon, L.; Mowbray, S.L. D-ribose-5-phosphate isomerase B from Escherichia coli is also a functional D-allose-6-phosphate isomerase, while the Mycobacterium tuberculosis enzyme is not (2008), J. Mol. Biol., 382, 667-679.
[Jung 2009] Jung, J.; Yeom, S.J.; Kim, J.; Kim, J.K.; Natarajan, S.; Ahn, Y.J.; Lim, S.B.; Oh, D.K.; Kang, L.W. Overexpression, crystallization and preliminary X-ray crystallographic analysis of D-ribose-5-phosphate isomerase from Clostridium thermocellum (2009), Acta Crystallogr. Sect. F, 65, 1141-1144.
[Strange 2009] Strange, R.W.; Antonyuk, S.V.; Ellis, M.J.; Bessho, Y.; Kuramitsu, S.; Yokoyama, S.; Hasnain, S.S. The structure of an archaeal ribose-5-phosphate isomerase from Methanocaldococcus jannaschii (MJ1603) (2009), Acta Crystallogr. Sect. F, 65, 1214-1217.
[Mariano 2009] Mariano, S.; Roos, A.K.; Mowbray, S.L.; Salmon, L. Competitive inhibitors of type B ribose 5-phosphate isomerases: design, synthesis and kinetic evaluation of new D-allose and D-allulose 6-phosphate derivatives (2009), Carbohydr. Res., 344, 869-880.
[Kim 2009] Kim, T.G.; Kwon, T.H.; Min, K.; Dong, M.S.; Park, Y.I.; Ban, C. Crystal structures of substrate and inhibitor complexes of ribose 5-phosphate isomerase A from Vibrio vulnificus YJ016 (2009), Mol. Cells, 27, 99-103.
[Xiong 2009] Xiong, Y.; DeFraia, C.; Williams, D.; Zhang, X.; Mou, Z. Deficiency in a cytosolic ribose-5-phosphate isomerase causes chloroplast dysfunction, late flowering and premature cell death in Arabidopsis (2009), Physiol. Plant., 137, 249-263.
[Yeom 2011] Yeom, S.J.; Seo, E.S.; Kim, Y.S.; Oh, D.K. Increased D-allose production by the R132E mutant of ribose-5-phosphate isomerase from Clostridium thermocellum (2011), Appl. Microbiol. Biotechnol., 89, 1859-1866.
[Jung 2011] Jung, J.; Kim, J.K.; Yeom, S.J.; Ahn, Y.J.; Oh, D.K.; Kang, L.W. Crystal structure of Clostridium thermocellum ribose-5-phosphate isomerase B reveals properties critical for fast enzyme kinetics (2011), Appl. Microbiol. Biotechnol., 90, 517-527.
[Stern 2011] Stern, A.L.; Naworyta, A.; Cazzulo, J.J.; Mowbray, S.L. Structures of type B ribose 5-phosphate isomerase from Trypanosoma cruzi shed light on the determinants of sugar specificity in the structural family (2011), FEBS J., 278, 793-808.
[Park 2011] Park, C.; Yeom, S.; Lim, Y.; Kim, Y.; Oh, D. Substrate specificity of a recombinant ribose-5-phosphate isomerase from Streptococcus pneumoniae and its application in the production of l-lyxose and l-tagatose (2011), World J. Microbiol. Biotechnol., 27, 743-750.
[Wang 2012] Wang, C.; Fan, X.; Cao, X.; Liu, X.; Li, L.; Su, X. Preliminary crystallographic analysis of two hypothetical ribose-5-phosphate isomerases from Streptococcus mutans (2012), Acta Crystallogr. Sect. F, 68, 565-568.
[Yeom 2010a] Yeom, S.; Kim, B.; Park, C.; Oh, D. Substrate specificity of ribose-5-phosphate isomerases from Clostridium difficile and Thermotoga maritima (2010), Biotechnol. Lett., 32, 829-835.
[Feng 2013] Feng, Z.; Mu, W.; Jiang, B. Characterization of ribose-5-phosphate isomerase converting D-psicose to D-allose from Thermotoga lettingae TMO (2013), Biotechnol. Lett., 35, 719-724.
[Edwards 2011] Edwards, T.E.; Abramov, A.B.; Smith, E.R.; Baydo, R.O.; Leonard, J.T.; Leibly, D.J.; Thompkins, K.B.; Clifton, M.C.; Gardberg, A.S.; Staker, B.L.; Van Voorhis, W.C.; Myler, P.J.; Stewart, L.J. Structural characterization of a ribose-5-phosphate isomerase B from the pathogenic fungus Coccidioides immitis (2011), BMC Struct. Biol., 11, 39.
[Wang 2013] Wang, J.; Yang, W. Concerted proton transfer mechanism of Clostridium thermocellum ribose-5-phosphate isomerase (2013), J. Phys. Chem. B, 117, 9354-9361.
[Sun 2012] Sun, F.; Zhang, X.Z.; Myung, S.; Zhang, Y.H. Thermophilic Thermotoga maritima ribose-5-phosphate isomerase RpiB: optimized heat treatment purification and basic characterization (2012), Protein Expr. Purif., 82, 302-307.
[Yeom 2010b] Yeom, S.; Kim, B.; Park, C.; Oh, D. Substrate specificity of ribose-5-phosphate isomerases from Clostridium difficile and Thermotoga maritima (2010), Biotechnol. Lett., 32, 829-835 .
[Heintze 2016] Heintze, J.; Costa, J.R.; Weber, M.; Ketteler, R. Ribose 5-phosphate isomerase inhibits LC3 processing and basal autophagy (2016), Cell. Signal., 28, 1380-1388 .
[Lee 2018] Lee, T.; Shin, K.; Oh, D. Biotransformation of fructose to allose by a one-pot reaction using Flavonifractor plautii D-allulose 3-epimerase and Clostridium thermocellum ribose 5-phosphate isomerase (2018), J. Microbiol. Biotechnol., 28, 418-424 .
[Capriles 2015] Capriles, P.V.; Baptista, L.P.; Guedes, I.A.; Guimaraes, A.C.; Custodio, F.L.; Alves-Ferreira, M.; Dardenne, L.E. Structural modeling and docking studies of ribose 5-phosphate isomerase from Leishmania major and Homo sapiens a comparative analysis for Leishmaniasis treatment (2015), J. Mol. Graph. Model., 55, 134-147 .
[de V. C. Sinatti 2017] de V. C. Sinatti, V.; R. Baptista, L.; Alves-Ferreira, M.; Dardenne, L.; HermÃxadnio Martins da Silva, J.; Guimarães, A. In silico identification of inhibitors of ribose 5-phosphate isomerase from Trypanosoma cruzi using ligand and structure based approaches (2017), J. Mol. Graph. Model., 77, 168-180 .
[Kaur 2016] Kaur, P.; Tripathi, N.; Desale, J.; Neelagiri, S.; Yadav, S.; Bharatam, P.; Singh, S. Mutational and structural analysis of conserved residues in ribose-5-phosphate isomerase B from Leishmania donovani Role in substrate recognition and conformational stability (2016), PLoS ONE, 11, e0150764 .
[Xu 2004] Xu, Q.; Schwarzenbacher, R.; McMullan, D.; Von Delft, F.; Brinen, L.; Canaves, J.; Dai, X.; Deacon, A.; Elsliger, M.; Eshagi, S.; Floyd, R.; Godzik, A.; Grittini, C.; Grzechnik, S.; Jaroszewski, L.; Karlak, C.; Klock, H.; Koesema, E.; Kovarik, J.; Kreusch, A.; Kuhn, P.; Lesley, S.A.; Levin, I.; McPhillips, T.M.; Miller, M.D.; Morse, A.; Moy, K.; Ouyang, J.; Page, R.; Quijano, K.; Robb, A.; Spraggon, G.; Stevens, R.C.; van den Bedem, H.; Velasquez, J.; Vincent, J.; Wang, X.; West, B.; Wolf, G.; Hodgson, K.O.; Wooley, J.; Wilson, I.A. Crystal structure of a ribose-5-phosphate isomerase RpiB (TM1080) from Thermotoga maritima at 1.90 A resolution (2004), Proteins, 56, 171-175 .
[Faria 2016] Faria, J.; Loureiro, I.; Santarem, N.; Cecilio, P.; Macedo-Ribeiro, S.; Tavares, J.; Cordeiro-da-Silva, A. Disclosing the essentiality of ribose-5-phosphate isomerase B in trypanosomatids (2016), Sci. Rep., 6, 26937 .